Organism: Homo sapiens

Steps, following the curated links (steps without a link are placed after those that make their inputs):

1. RUNX1 binds PRMT1
PRMT1 + RUNX1:CBFB => RUNX1:CBFB:PRMT1
Compartment: nucleoplasm
RUNX1 forms a complex with protein arginine methyltransferase 1 (PRMT1) in a RNA- and DNA-independent manner. The interaction with PRMT1 involves the C-terminus of RUNX1. Since PRMT1 colocalizes with RUNX1 at RUNX1 target promoters, RUNX1 is shown as part of the RUNX1:CBFB complex (Zhao et al. 2008).
Where:
  RUNX1:CBFB = complex of RUNX1, CBFB
  RUNX1:CBFB:PRMT1 = complex of PRMT1, RUNX1:CBFB
PMID: 18316480
Follows, from another pathway: CBFB binds RUNX1
Leads to: step 2

2. PRMT1 arginine-methylates RUNX1
2 SAM + RUNX1:CBFB:PRMT1 => 2 SAH + MeR206,MeR210-RUNX1:CBFB:PRMT1
Compartment: nucleoplasm
Catalyst: RUNX1:CBFB:PRMT1, protein-arginine N-methyltransferase activity (active unit: PRMT1) (EC 2.1.1)
Protein arginine methyltransferase 1 (PRMT1) methylates arginine residues R206 and R210 of RUNX1. Methylation of R206 and R210 inhibits binding of co-repressors to RUNX1, thus enhancing RUNX1 transcriptional activity (Zhao et al. 2008). In mice, arginine methylation seems to be dispensable for the function of RUNX1 in definitive hematopoiesis and steady-state platelet production, but is needed for the maintenance of the peripheral population of CD4+ T cells (Mizutani et al. 2015).
Where:
  SAM = S-adenosyl-L-methionine zwitterion
  SAH = S-adenosyl-L-homocysteine zwitterion
  MeR206,MeR210-RUNX1:CBFB:PRMT1 = complex of MeR206,MeR210-RUNX1, PRMT1, CBFB
  MeR206,MeR210-RUNX1: with omega-N-methyl-L-arginine at 206, omega-N-methyl-L-arginine at 210
PMID: 26010396, 18316480
Leads to: step 7, step 5, step 9, step 3

3. RUNX1 and GATA1 bind the promoter of the GP1BA gene
RUNX1,MeR206,MeR210-RUNX1:CBFB:PRMT1 + Nucleosome with H3K4me2 + KAT2B + GP1BA gene + Core MLL complex + EP300 + GATA1:FOG1 => H3K4me2-Nucleosome:GP1BA gene:RUNX1,MeR206,MeR210-RUNX1:CBFB:PRMT1:GATA1:ZFPM1:Core MLL complex:EP300:KAT2B
Compartment: nucleoplasm
The RUNX1:CBFB complex can bind to the promoter of the GP1BA (CD42b) gene, encoding Platelet glycoprotein Ib alpha chain. Based on the analogy with the ITGA2B gene transcription (Zhao et al. 2008), the PRMT1-mediated arginine-methylation increases transcriptional activity of the RUNX1:CBFB complex at the GP1BA promoter (Herglotz et al. 2013). In addition to the RUNX1:CBFB complex, the complex of GATA1 and ZFPM1 (FOG1) (Freson et al. 2003) is also recruited to the GP1BA promoter (Herglotz et al. 2013), likely through the interaction between GATA1 and RUNX1 (Elagib et al. 2003). The zinc finger domain of GATA1 is involved in binding to RUNX1 (Xu et al. 2006). Along with RUNX1 and GATA1, histone acetyltransferases p300 (EP300) and PCAF (KAT2B), as well as the WDR5-containing histone methyltransferase MLL complex are also recruited to the GP1BA promoter. Dimethylation of histone H3 on lysine residue K4 (K5 when taking into account the initiator methionine), known as the H3K4me2 mark, is characteristic of nucleosomes associated with megakaryocyte specific promoters, including the GP1BA gene, prior to the onset of differentiation (Herglotz et al. 2013).
Where:
  RUNX1,MeR206,MeR210-RUNX1:CBFB:PRMT1 = any of RUNX1:CBFB, MeR206,MeR210-RUNX1:CBFB:PRMT1
  Nucleosome with H3K4me2 = complex of 2 HIST1H4 (H4C1), 2 Histone H3 (H3K4me2), 2 Histone H2B, 2 Histone H2A
  Histone H3 (H3K4me2) = any of Me2K5-H3F3A (H3-3A), Me2K5-HIST1H3A (H3C1), Me2K5-HIST2H3A (H3C15)
  Me2K5-H3F3A (H3-3A): with N6,N6-dimethyl-L-lysine at 5
  Me2K5-HIST1H3A (H3C1): with N6,N6-dimethyl-L-lysine at 5
  Me2K5-HIST2H3A (H3C15): with N6,N6-dimethyl-L-lysine at 5
  Histone H2B = any of HIST1H2BK, HIST3H2BB, HIST1H2BA (H2BC1), HIST1H2BC (H2BC4), HIST1H2BD (H2BC5), HIST1H2BL, HIST1H2BN, HIST1H2BM, HIST1H2BB (H2BC3), HIST1H2BH (H2BC9), HIST1H2BO, HIST2H2BE, HIST1H2BJ, H2BFS (H2BC12L)
  Histone H2A = any of Histone H2A-Bbd (H2AB1), HIST1H2AB (H2AC4), HIST1H2AJ, HIST1H2AD (H2AC7), HIST1H2AC (H2AC6), HIST2H2AA3, HIST2H2AC, H2AFJ (H2AJ), H2AFV (H2AZ2), H2AFX (H2AX)
  Core MLL complex = any of MLL1 complex, MLL2 complex, MLL3 complex, MLL4 complex, SET1A complex, SET1B complex
  MLL1 complex = complex of WRAD complex, KMT2A dimer
  WRAD complex = complex of ASH2L, RBBP5, DPY30, WDR5
  KMT2A dimer = complex of KMT2A(1-2718), KMT2A(2719-3969)
  MLL2 complex = complex of MLL2 dimer, WRAD complex
  MLL2 dimer = complex of KMT2B(2-2062), KMT2B(2063-2715)
  MLL3 complex = complex of KMT2C, WRAD complex
  MLL4 complex = complex of KMT2D, WRAD complex
  SET1A complex = complex of WRAD complex, SETD1A
  SET1B complex = complex of SETD1B, WRAD complex
  GATA1:FOG1 = complex of GATA1, ZFPM1
  H3K4me2-Nucleosome:GP1BA gene:RUNX1,MeR206,MeR210-RUNX1:CBFB:PRMT1:GATA1:ZFPM1:Core MLL complex:EP300:KAT2B = complex of Nucleosome with H3K4me2, GP1BA gene, RUNX1,MeR206,MeR210-RUNX1:CBFB:PRMT1:GATA1:ZFPM1:Core MLL complex:EP300:KAT2B
  RUNX1,MeR206,MeR210-RUNX1:CBFB:PRMT1:GATA1:ZFPM1:Core MLL complex:EP300:KAT2B = complex of RUNX1,MeR206,MeR210-RUNX1:CBFB:PRMT1, KAT2B, Core MLL complex, EP300, GATA1:FOG1
PMID: 22777353, 12576332, 12483298, 16628190, 18316480
Follows, from another pathway: CBFB binds RUNX1

4. Core MLL complex methylates H3K4Me2-Nucleosome at the GP1BA gene promoter
2 SAM + H3K4me2-Nucleosome:GP1BA gene:RUNX1,MeR206,MeR210-RUNX1:CBFB:PRMT1:GATA1:ZFPM1:Core MLL complex:EP300:KAT2B => H3K4me3-Nucleosome:GP1BA gene:RUNX1,MeR206,MeR210-RUNX1:CBFB:PRMT1:GATA1:ZFPM1:Core MLL complex:EP300:KAT2B + 2 SAH
Compartment: nucleoplasm
Catalyst: H3K4me2-Nucleosome:GP1BA gene:RUNX1,MeR206,MeR210-RUNX1:CBFB:PRMT1:GATA1:ZFPM1:Core MLL complex:EP300:KAT2B, histone H3K4 methyltransferase activity (active unit: Core MLL complex)
The WDR5-containing histone methyltransferase MLL complex, recruited to the GP1BA promoter via RUNX1 (and possibly GATA1), methylates histone H3 on dimethylated lysine residue K4 (K5 when taking into account the initiator methionine), producing the H3K4me3 mark. The H3K4me3 mark is characteristic of nucleosome associated with transcriptionally active promoters of megakaryocyte-specific genes (Herglotz et al. 2013).
Where:
  H3K4me3-Nucleosome:GP1BA gene:RUNX1,MeR206,MeR210-RUNX1:CBFB:PRMT1:GATA1:ZFPM1:Core MLL complex:EP300:KAT2B = complex of Nucleosome with H3K4me3, GP1BA gene, RUNX1,MeR206,MeR210-RUNX1:CBFB:PRMT1:GATA1:ZFPM1:Core MLL complex:EP300:KAT2B
  Nucleosome with H3K4me3 = complex of 2 HIST1H4 (H4C1), 2 Histone H2B, 2 Histone H2A, 2 Histone H3 (H3K4me3)
  Histone H3 (H3K4me3) = any of Me3K5-H3F3A (H3-3A), Me3K5-HIST1H3A (H3C1), Me3K5-HIST2H3A (H3C15)
  Me3K5-H3F3A (H3-3A): with N6,N6,N6-trimethyl-L-lysine at 5
  Me3K5-HIST1H3A (H3C1): with N6,N6,N6-trimethyl-L-lysine at 5
  Me3K5-HIST2H3A (H3C15): with N6,N6,N6-trimethyl-L-lysine at 5
PMID: 22777353

5. RUNX1 and GATA1 bind the promoter of the THBS1 gene
RUNX1,MeR206,MeR210-RUNX1:CBFB:PRMT1 + Nucleosome with H3K4me2 + KAT2B + THBS1 gene + Core MLL complex + EP300 + GATA1:FOG1 => H3K4me2-Nucleosome:THBS1 gene:RUNX1,MeR206,MeR210-RUNX1:CBFB:PRMT1:GATA1:ZFPM1:Core MLL complex:EP300:KAT2B
Compartment: nucleoplasm
The RUNX1:CBFB complex can bind to the promoter of the THBS1 (TSP-1) gene, encoding Thrombospondin-1. Based on the analogy with the ITGA2B gene transcription (Zhao et al. 2008), the PRMT1-mediated arginine-methylation increases transcriptional activity of the RUNX1:CBFB complex at the THBS1 promoter (Herglotz et al. 2013). In addition to the RUNX1:CBFB complex, the complex of GATA1 and ZFPM1 (FOG1) (Freson et al. 2003) is also recruited to the THBS1 promoter (Herglotz et al. 2013), likely through the interaction between GATA1 and RUNX1 (Elagib et al. 2003). The zinc finger domain of GATA1 is involved in binding to RUNX1 (Xu et al. 2006). Along with RUNX1 and GATA1, histone acetyltransferases p300 (EP300) and PCAF (KAT2B), as well as the WDR5-containing histone methyltransferase MLL complex are also recruited to the THBS1 promoter. Dimethylation of histone H3 on lysine residue K4 (K5 when taking into account the initiator methionine), known as the H3K4me2 mark, is characteristic of nucleosomes associated with megakaryocyte promoters prior to the onset of differentiation (Herglotz et al. 2013) and is assumed to be present at the THBS1 promoter.
Where:
  H3K4me2-Nucleosome:THBS1 gene:RUNX1,MeR206,MeR210-RUNX1:CBFB:PRMT1:GATA1:ZFPM1:Core MLL complex:EP300:KAT2B = complex of Nucleosome with H3K4me2, THBS1 gene, RUNX1,MeR206,MeR210-RUNX1:CBFB:PRMT1:GATA1:ZFPM1:Core MLL complex:EP300:KAT2B
PMID: 22777353, 12576332, 12483298, 16628190, 18316480
Follows, from another pathway: CBFB binds RUNX1
Leads to: step 6

6. Core MLL complex methylates H3K4Me2-Nucleosome at the THBS1 gene promoter
2 SAM + H3K4me2-Nucleosome:THBS1 gene:RUNX1,MeR206,MeR210-RUNX1:CBFB:PRMT1:GATA1:ZFPM1:Core MLL complex:EP300:KAT2B => H3K4me3-Nucleosome:THBS1 gene:RUNX1,MeR206,MeR210-RUNX1:CBFB:PRMT1:GATA1:ZFPM1:Core MLL complex:EP300:KAT2B + 2 SAH
Compartment: nucleoplasm
Catalyst: H3K4me2-Nucleosome:THBS1 gene:RUNX1,MeR206,MeR210-RUNX1:CBFB:PRMT1:GATA1:ZFPM1:Core MLL complex:EP300:KAT2B, histone H3K4 methyltransferase activity (active unit: Core MLL complex)
The WDR5-containing histone methyltransferase MLL complex, recruited to the THBS1 (TSP-1) promoter via RUNX1 (and possibly GATA1), is assumed to methylate histone H3 on dimethylated lysine residue K4 (K5 when taking into account the initiator methionine), producing the H3K4me3 mark. The H3K4me3 mark is characteristic of nucleosome associated with transcriptionally active promoters of megakaryocyte-specific genes (Herglotz et al. 2013) and the appearance of the H3K4me3 mark at the THBS1 promoter coincides with THBS1 transactivation (Michaud-Levesque and Richard 2009).
Where:
  H3K4me3-Nucleosome:THBS1 gene:RUNX1,MeR206,MeR210-RUNX1:CBFB:PRMT1:GATA1:ZFPM1:Core MLL complex:EP300:KAT2B = complex of Nucleosome with H3K4me3, THBS1 gene, RUNX1,MeR206,MeR210-RUNX1:CBFB:PRMT1:GATA1:ZFPM1:Core MLL complex:EP300:KAT2B
PMID: 22777353, 19509293

7. RUNX1 and GATA1 bind the promoter of the MIR27A gene
MIR27A gene + RUNX1,MeR206,MeR210-RUNX1:CBFB:PRMT1 + Nucleosome with H3K4me2 + KAT2B + Core MLL complex + EP300 + GATA1:FOG1 => H3K4me2-Nucleosome:MIR27A gene:RUNX1,MeR206,MeR210-RUNX1:CBFB:PRMT1:GATA1:ZFPM1:Core MLL complex:EP300:KAT2B
Compartment: nucleoplasm
The RUNX1:CBFB complex can bind to the promoter of the MIR27A gene, encoding microRNA miR-27A (Ben-Ami et al. 2009). Based on analogy with the ITGA2B gene transcription (Zhao et al. 2008), the PRMT1-mediated arginine-methylation increases transcriptional activity of the RUNX1:CBFB complex at the MIR27A gene promoter (Herglotz et al. 2013). In addition to the RUNX1:CBFB complex, the complex of GATA1 and ZFPM1 (FOG1) (Freson et al. 2003) is also recruited to the MIR27A promoter (Herglotz et al. 2013), likely through the interaction between GATA1 and RUNX1 (Elagib et al. 2003). The zinc finger domain of GATA1 is involved in binding to RUNX1 (Xu et al. 2006). Along with RUNX1 and GATA1, histone acetyltransferases p300 (EP300) and PCAF (KAT2B), as well as the WDR5-containing histone methyltransferase MLL complex are also recruited to the MIR27A promoter. Dimethylation of histone H3 on lysine residue K4 (K5 when taking into account the initiator methionine), known as the H3K4me2 mark, is characteristic of nucleosomes associated with megakaryocyte specific promoters, including the MIR27A gene, prior to the onset of differentiation (Herglotz et al. 2013).
Where:
  H3K4me2-Nucleosome:MIR27A gene:RUNX1,MeR206,MeR210-RUNX1:CBFB:PRMT1:GATA1:ZFPM1:Core MLL complex:EP300:KAT2B = complex of MIR27A gene, Nucleosome with H3K4me2, RUNX1,MeR206,MeR210-RUNX1:CBFB:PRMT1:GATA1:ZFPM1:Core MLL complex:EP300:KAT2B
PMID: 22777353, 12576332, 19114653, 12483298, 16628190, 18316480
Follows, from another pathway: CBFB binds RUNX1

8. Core MLL complex methylates H3K4Me2-Nucleosome at the MIR27A gene promoter
2 SAM + H3K4me2-Nucleosome:MIR27A gene:RUNX1,MeR206,MeR210-RUNX1:CBFB:PRMT1:GATA1:ZFPM1:Core MLL complex:EP300:KAT2B => 2 SAH + H3K4me3-Nucleosome:MIR27A gene:RUNX1,MeR206,MeR210-RUNX1:CBFB:PRMT1:GATA1:ZFPM1:Core MLL complex:EP300:KAT2B
Compartment: nucleoplasm
Catalyst: H3K4me2-Nucleosome:MIR27A gene:RUNX1,MeR206,MeR210-RUNX1:CBFB:PRMT1:GATA1:ZFPM1:Core MLL complex:EP300:KAT2B, histone H3K4 methyltransferase activity (active unit: RUNX1,MeR206,MeR210-RUNX1:CBFB:PRMT1:GATA1:ZFPM1:Core MLL complex:EP300:KAT2B)
The WDR5-containing histone methyltransferase MLL complex, recruited to the MIR27A promoter via RUNX1 (and possibly GATA1), methylates histone H3 on dimethylated lysine residue K4 (K5 when taking into account the initiator methionine), producing the H3K4me3 mark. The H3K4me3 mark is characteristic of nucleosome associated with transcriptionally active promoters of megakaryocyte-specific genes (Herglotz et al. 2013).
Where:
  H3K4me3-Nucleosome:MIR27A gene:RUNX1,MeR206,MeR210-RUNX1:CBFB:PRMT1:GATA1:ZFPM1:Core MLL complex:EP300:KAT2B = complex of MIR27A gene, Nucleosome with H3K4me3, RUNX1,MeR206,MeR210-RUNX1:CBFB:PRMT1:GATA1:ZFPM1:Core MLL complex:EP300:KAT2B
PMID: 22777353

9. RUNX1 and GATA1 bind the promoter of the ITGA2B gene
RUNX1,MeR206,MeR210-RUNX1:CBFB:PRMT1 + ITGA2B gene + Nucleosome with H3K4me2 + KAT2B + Core MLL complex + EP300 + GATA1:FOG1 => H3K4me2-Nucleosome:ITGA2B gene:RUNX1,MeR206,MeR210-RUNX1:CBFB:PRMT1:GATA1:ZFPM1:Core MLL complex:EP300:KAT2B
Compartment: nucleoplasm
The RUNX1:CBFB complex can bind to the promoter of the ITGA2B (CD41) gene, encoding Integrin alpha-IIb, both in the absence and in the presence of PRMT1. PRMT1-mediated arginine-methylation significantly increases transcriptional activity of the RUNX1:CBFB complex at the ITGA2B promoter (Zhao et al. 2008). In addition to the RUNX1:CBFB complex, the complex of GATA1 and ZFPM1 (FOG1) (Freson et al. 2003) is also recruited to the ITGA2B promoter (Herglotz et al. 2013), likely through the interaction between GATA1 and RUNX1 (Elagib et al. 2003). The zinc finger domain of GATA1 is involved in binding to RUNX1 (Xu et al. 2006). Along with RUNX1 and GATA1, histone acetyltransferases p300 (EP300) and PCAF (KAT2B), as well as the WDR5-containing histone methyltransferase MLL complexes are also recruited to the ITGA2B promoter (Herglotz et al. 2013). Dimethylation of histone H3 on lysine residue K4 (K5 when taking into account the initiator methionine), known as the H3K4me2 mark, is characteristic of nucleosomes associated with megakaryocyte specific promoters, including the ITGA2B gene, prior to the onset of differentiation (Herglotz et al. 2013).
Where:
  H3K4me2-Nucleosome:ITGA2B gene:RUNX1,MeR206,MeR210-RUNX1:CBFB:PRMT1:GATA1:ZFPM1:Core MLL complex:EP300:KAT2B = complex of ITGA2B gene, Nucleosome with H3K4me2, RUNX1,MeR206,MeR210-RUNX1:CBFB:PRMT1:GATA1:ZFPM1:Core MLL complex:EP300:KAT2B
PMID: 22777353, 12576332, 12483298, 16628190, 18316480
Follows, from another pathway: CBFB binds RUNX1
Leads to: step 10, step 17

10. Core MLL complex methylates H3K4Me2-Nucleosome at the ITGA2B gene promoter
2 SAM + H3K4me2-Nucleosome:ITGA2B gene:RUNX1,MeR206,MeR210-RUNX1:CBFB:PRMT1:GATA1:ZFPM1:Core MLL complex:EP300:KAT2B => H3K4me3-Nucleosome:ITGA2B gene:RUNX1,MeR206,MeR210-RUNX1:CBFB:PRMT1:GATA1:ZFPM1:Core MLL complex:EP300:KAT2B + 2 SAH
Compartment: nucleoplasm
Catalyst: H3K4me2-Nucleosome:ITGA2B gene:RUNX1,MeR206,MeR210-RUNX1:CBFB:PRMT1:GATA1:ZFPM1:Core MLL complex:EP300:KAT2B, histone H3K4 methyltransferase activity (active unit: Core MLL complex)
The WDR5-containing histone methyltransferase MLL complex, recruited to the ITGA2B promoter via RUNX1 (and possibly GATA1), methylates histone H3 on dimethylated lysine residue K4 (K5 when taking into account the initiator methionine), producing the H3K4me3 mark. The H3K4me3 mark is characteristic of nucleosomes associated with transcriptionally active promoters of megakaryocyte-specific genes (Herglotz et al. 2013).
Where:
  H3K4me3-Nucleosome:ITGA2B gene:RUNX1,MeR206,MeR210-RUNX1:CBFB:PRMT1:GATA1:ZFPM1:Core MLL complex:EP300:KAT2B = complex of ITGA2B gene, Nucleosome with H3K4me3, RUNX1,MeR206,MeR210-RUNX1:CBFB:PRMT1:GATA1:ZFPM1:Core MLL complex:EP300:KAT2B
PMID: 22777353

11. RUNX1 binds SIN3A,(SIN3B) co-repressor
SIN3 + RUNX1:CBFB + PRMT6 + HDAC1 => RUNX1:CBFB:SIN3A(SIN3B):PRMT6:HDAC1
Compartment: nucleoplasm
Inhibited by: PRMT1
The RUNX1:CBFB complex can bind to transcriptional co-repressors SIN3A and SIN3B. The interaction with SIN3A has been studied in more detail. Binding to SIN3A leads to transcriptional repression of RUNX1 target genes, which may involve SIN3A-mediated recruitment of histone deacetylases (HDACs) to target promoters (Lutterbach et al. 2000). Arginine methylation of RUNX1 by PRMT1 inhibits association of RUNX1 with SIN3A (Zhao et al. 2008). RUNX1 transcriptional repressor complex with SIN3A also includes histone arginine methyltransferase PRMT6 and HDAC1 (Herglotz et al. 2013).
Where:
  SIN3 = any of SIN3A, SIN3B
  RUNX1:CBFB:SIN3A(SIN3B):PRMT6:HDAC1 = complex of SIN3, RUNX1:CBFB, PRMT6, HDAC1
PMID: 22777353, 10617663, 18316480
Follows, from another pathway: CBFB binds RUNX1
Leads to: step 15

12. RUNX1:CBFB, SIN3A(SIN3B), PRMT6 and HDAC1 bind the THBS1 gene promoter
Nucleosome with H3K4me2 + RUNX1:CBFB:SIN3A(SIN3B):PRMT6:HDAC1 + THBS1 gene => RUNX1:CBFB:SIN3A,(SIN3B):PRMT6:HDAC1:THBS1 gene:H3K4me2-Nucleosome
Compartment: nucleoplasm
The transcriptional co-repressor SIN3A (and possibly SIN3B) can bind to the RUNX1:CBFB complex at the promoter of the THBS1 (TSP-1) gene, encoding Thrombospondin-1. Binding of SIN3A (and probably SIN3B) to RUNX1 is inhibited by PRMT1-mediated arginine methylation of RUNX1 arginine residues R206 and R210 (Zhao et al. 2008). In addition to SIN3A, the RUNX1-containing transcriptional repressor complex at the THBS1 promoter also includes histone arginine methyltransferase PRMT6 and histone deacetylase HDAC1 (Herglotz et al. 2013). Dimethylation of histone H3 on lysine residue K4 (K5 when taking into account the initiator methionine), known as the H3K4me2 mark, is characteristic of nucleosomes associated with megakaryocyte promoters prior to the onset of differentiation (Herglotz et al. 2013), and based on epigenetic modifications that affect transactivation of the THBS1 gene (Michaud-Levesque and Richard 2009), the H3K4me2 mark is assumed to be present at the inactive THBS1 promoter.
Where:
  RUNX1:CBFB:SIN3A,(SIN3B):PRMT6:HDAC1:THBS1 gene:H3K4me2-Nucleosome = complex of Nucleosome with H3K4me2, RUNX1:CBFB:SIN3A(SIN3B):PRMT6:HDAC1, THBS1 gene
PMID: 22777353, 19509293, 18316480
Leads to: step 13

13. PRMT6 arginine methylates H3K4me2-Nucleosome at the THBS1 gene promoter
4 SAM + RUNX1:CBFB:SIN3A,(SIN3B):PRMT6:HDAC1:THBS1 gene:H3K4me2-Nucleosome => 4 SAH + RUNX1:CBFB:SIN3A,(SIN3B):PRMT6:HDAC1:THBS1B gene:H3K4me2,H3R2me2a-Nucleosome
Compartment: nucleoplasm
Catalyst: RUNX1:CBFB:SIN3A,(SIN3B):PRMT6:HDAC1:THBS1 gene:H3K4me2-Nucleosome, histone H3 methyltransferase activity (active unit: PRMT6)
The histone arginine methyltransferase PRMT6 asymmetrically dimethylates histone H3 on arginine residue R2 (R3 when taking into account the initiator methionine), thus creating the H3R2me2a mark on nucleosomes at the THBS1 gene promoter. Histone H3 arginine methylation by PRMT6 interferes with generation of the activating H3K4me3 mark at the THBS1 gene promoter, thus contributing to transcriptional repression (Michaud-Levesque and Richard 2009).
Where:
  RUNX1:CBFB:SIN3A,(SIN3B):PRMT6:HDAC1:THBS1B gene:H3K4me2,H3R2me2a-Nucleosome = complex of Nucleosome with H3K4me2 and H3R2me2a, RUNX1:CBFB:SIN3A(SIN3B):PRMT6:HDAC1, THBS1 gene
  Nucleosome with H3K4me2 and H3R2me2a = complex of 2 HIST1H4 (H4C1), 2 Histone H2B, 2 Histone H2A, 2 Histone H3 (H3K4me2,H3R2Me2a)
  Histone H3 (H3K4me2,H3R2Me2a) = any of Me2K5,Me2aR2-H3F3A (H3-3A), Me2K5,Me2aR3-HIST1H3A (H3C1), Me2K5,Me2aR3-HIST2H3A (H3C15)
  Me2K5,Me2aR2-H3F3A (H3-3A): with N6,N6-dimethyl-L-lysine at 5, asymmetric dimethyl-L-arginine at 3
  Me2K5,Me2aR3-HIST1H3A (H3C1): with N6,N6-dimethyl-L-lysine at 5, asymmetric dimethyl-L-arginine at 3
  Me2K5,Me2aR3-HIST2H3A (H3C15): with N6,N6-dimethyl-L-lysine at 5, asymmetric dimethyl-L-arginine at 3
PMID: 19509293

14. THBS1 gene transcription is stimulated by the complex containing RUNX1, PRMT1 and GATA1 and inhibited by the complex of RUNX1, SIN3A and PRMT6
THBS1 gene [nucleoplasm] => THBS1 trimer [platelet alpha granule lumen]
Activated by: H3K4me3-Nucleosome:THBS1 gene:RUNX1,MeR206,MeR210-RUNX1:CBFB:PRMT1:GATA1:ZFPM1:Core MLL complex:EP300:KAT2B [nucleoplasm] (active unit: RUNX1,MeR206,MeR210-RUNX1:CBFB:PRMT1:GATA1:ZFPM1:Core MLL complex:EP300:KAT2B)
Inhibited by: RUNX1:CBFB:SIN3A,(SIN3B):PRMT6:HDAC1:THBS1B gene:H3K4me2,H3R2me2a-Nucleosome [nucleoplasm] (active unit: RUNX1:CBFB:SIN3A(SIN3B):PRMT6:HDAC1)
The RUNX1:CBFB complex binds the promoter of the THBS1 (TSP-1) gene, encoding Thrombospondin-1, and stimulates THBS1 transcription. Based on the analogy with the ITGA2B gene transcription, transcription of THBS1 is significantly upregulated by PRMT1-dependent arginine methylation of RUNX1, which interferes with the recruitment of the SIN3A (or, possibly, SIN3B) co-repressor (Zhao et al. 2008). The transcription activator complex at the THBS1 gene promoter includes the RUNX1:CBFB complex, PRMT1, the GATA1:ZFPM1 complex, histone acetyltransferases p300 (EP300) and PCAF (KAT2B), and the WDR5-containing histone methyltransferase MLL complex. The MLL complex produces the activating H3K4me3 mark on nucleosomes associated with RUNX1-regulated megakaryocyte promoters (Herglotz et al. 2013). The presence of the H3K4me3 mark is characteristic of the activated THBS1 promoter (Michaud-Levesque and Richard 2009).
The transcription repressor complex at the THBS1 promoter is formed when SIN3A (or possibly SIN3B) co-repressor binds to the RUNX1:CBFB complex along with histone arginine methyltransferase PRMT6 and histone deacetylase HDAC1. Histone H3 arginine methylation by PRMT6 interferes with methylation of H3K4me2 to generate the activating H3K4me3 mark at RUNX1-regulated megakaryocyte promoters (Herglotz et al. 2013), including THBS1 promoter (Michaud-Levesque and Richard 2009).
Thrombospondin-1, encoded by the THBS1 gene, forms homotrimers which can be detected in many different cell types and are very abundant in platelet alpha granules. While THBS1 is not necessary for platelet aggregation, it contributes to stabilization of the platelet aggregate (Bonnefoy and Hoylaerts 2008).
Where:
  THBS1 trimer = complex of 3 THBS1
PMID: 22777353, 19509293, 18855616

15. RUNX1:CBFB, SIN3A(SIN3B), PRMT6 and HDAC1 bind the ITGA2B promoter
ITGA2B gene + Nucleosome with H3K4me2 + RUNX1:CBFB:SIN3A(SIN3B):PRMT6:HDAC1 => RUNX1:CBFB:SIN3A,(SIN3B):PRMT6:HDAC1:ITGA2B gene:H3K4me2-Nucleosome
Compartment: nucleoplasm
The transcriptional co-repressor SIN3A (and possibly SIN3B) can bind to the RUNX1:CBFB complex at the promoter of the ITGA2B (CD41) gene, encoding Integrin alpha IIb. Binding of SIN3A (and probably SIN3B) to RUNX1 is inhibited by PRMT1-mediated arginine methylation of RUNX1 arginine residues R206 and R210 (Zhao et al. 2008). In addition to SIN3A, the RUNX1-containing transcriptional repressor complex at the ITGA2B promoter also includes histone arginine methyltransferase PRMT6 and histone deacetylase HDAC1 (Herglotz et al. 2013). Dimethylation of histone H3 on lysine residue K4 (K5 when taking into account the initiator methionine), known as the H3K4me2 mark, is characteristic of nucleosomes associated with megakaryocyte specific promoters, including the ITGA2B gene, prior to the onset of differentiation (Herglotz et al. 2013).
Where:
  RUNX1:CBFB:SIN3A,(SIN3B):PRMT6:HDAC1:ITGA2B gene:H3K4me2-Nucleosome = complex of ITGA2B gene, Nucleosome with H3K4me2, RUNX1:CBFB:SIN3A(SIN3B):PRMT6:HDAC1
PMID: 22777353, 18316480
Leads to: step 16

16. PRMT6 arginine methylates H3K4me2-Nucleosome at the ITGA2B gene promoter
4 SAM + RUNX1:CBFB:SIN3A,(SIN3B):PRMT6:HDAC1:ITGA2B gene:H3K4me2-Nucleosome => RUNX1:CBFB:SIN3A,(SIN3B):PRMT6:HDAC1:ITGA2B gene:H3K4me2,H3R2me2a-Nucleosome + 4 SAH
Compartment: nucleoplasm
Catalyst: RUNX1:CBFB:SIN3A,(SIN3B):PRMT6:HDAC1:ITGA2B gene:H3K4me2-Nucleosome, histone H3 methyltransferase activity (active unit: PRMT6)
The histone arginine methyltransferase PRMT6 asymmetrically dimethylates histone H3 on arginine residue R2 (R3 when taking into account the initiator methionine), thus creating the H3R2me2a mark on nucleosomes at the ITGA2B gene promoter. Histone H3 arginine methylation by PRMT6 interferes with methylation of H3K4me2 to generate the activating H3K4me3 mark at the ITGA2B gene promoter, thus contributing to transcriptional repression (Herglotz et al. 2013).
Where:
  RUNX1:CBFB:SIN3A,(SIN3B):PRMT6:HDAC1:ITGA2B gene:H3K4me2,H3R2me2a-Nucleosome = complex of ITGA2B gene, Nucleosome with H3K4me2 and H3R2me2a, RUNX1:CBFB:SIN3A(SIN3B):PRMT6:HDAC1
PMID: 22777353
Leads to: step 17

17. ITGA2B gene transcription is stimulated by the complex of RUNX1, GATA1 and PRMT1 and inhibited by the complex of RUNX1, SIN3A and PRMT6
ITGA2B gene [nucleoplasm] => ITGA2B(32-1039) [plasma membrane]
Activated by: H3K4me3-Nucleosome:ITGA2B gene:RUNX1,MeR206,MeR210-RUNX1:CBFB:PRMT1:GATA1:ZFPM1:Core MLL complex:EP300:KAT2B [nucleoplasm] (active unit: RUNX1,MeR206,MeR210-RUNX1:CBFB:PRMT1:GATA1:ZFPM1:Core MLL complex:EP300:KAT2B)
Inhibited by: RUNX1:CBFB:SIN3A,(SIN3B):PRMT6:HDAC1:ITGA2B gene:H3K4me2,H3R2me2a-Nucleosome [nucleoplasm] (active unit: RUNX1:CBFB:SIN3A(SIN3B):PRMT6:HDAC1)
The RUNX1:CBFB complex binds the promoter of the ITGA2B (CD41) gene, encoding Integrin alpha IIb, and stimulates ITGFA2B transcription. Transcription of ITGA2B is significantly upregulated by PRMT1-dependent arginine methylation of RUNX1, which interferes with the recruitment of the SIN3A (or, possibly, SIN3B) co-repressor (Zhao et al. 2008). The transcription activator complex at the ITGA2B promoter includes the RUNX1:CBFB complex, PRMT1, the GATA1:ZFPM1 complex, histone acetyltransferases p300 (EP300) and PCAF (KAT2B), and the WDR5-containing histone methyltransferase MLL complex. The MLL complex produces the activating H3K4me3 mark on nucleosomes associated with the ITGA2B gene promoter (Herglotz et al. 2013).
The transcription repressor complex at the ITGA2B promoter is formed when the SIN3A (or possibly SIN3B) co-repressor binds to the RUNX1:CBFB complex along with histone arginine methyltransferase PRMT6 and histone deacetylase HDAC1. Histone H3 arginine methylation by PRMT6 interferes with methylation of H3K4me2 to generate the activating H3K4me3 mark at the ITGA2B gene promoter, thus contributing to transcriptional repression (Herglotz et al. 2013).
ITGA2B, involved in platelet aggregation, is only expressed in maturing megakaryocytes and platelets and is a model gene for megakaryocyte specific expression (Block and Poncz 1995, Jackson 2007).
PMID: 22777353, 17311994, 7787779, 18316480

18. RUNX1:CBFB, SIN3A(SIN3B), PRMT6 and HDAC1 bind the MIR27A gene promoter
MIR27A gene + Nucleosome with H3K4me2 + RUNX1:CBFB:SIN3A(SIN3B):PRMT6:HDAC1 => RUNX1:CBFB:SIN3A,(SIN3B):PRMT6:HDAC1:MIR27A gene:H3K4me2-Nucleosome
Compartment: nucleoplasm
The transcriptional co-repressor SIN3A (and possibly SIN3B) can bind to the RUNX1:CBFB complex at the promoter of the MIR27A gene, encoding microRNA miR-27a (Ben-Ami et al. 2009, Herglotz et al. 2013). Binding of SIN3A (and probably SIN3B) to RUNX1 is inhibited by PRMT1-mediated arginine methylation of RUNX1 arginine residues R206 and R210 (Zhao et al. 2008). In addition to SIN3A, the RUNX1-containing transcriptional repressor complex at the MIR27A promoter also includes histone arginine methyltransferase PRMT6 and histone deacetylase HDAC1 (Herglotz et al. 2013). Dimethylation of histone H3 on lysine residue K4 (K5 when taking into account the initiator methionine), known as the H3K4me2 mark, is characteristic of nucleosomes associated with megakaryocyte specific promoters, including the MIR27A gene, prior to the onset of differentiation (Herglotz et al. 2013).
Where:
  RUNX1:CBFB:SIN3A,(SIN3B):PRMT6:HDAC1:MIR27A gene:H3K4me2-Nucleosome = complex of MIR27A gene, Nucleosome with H3K4me2, RUNX1:CBFB:SIN3A(SIN3B):PRMT6:HDAC1
PMID: 22777353, 19114653, 18316480
Leads to: step 19

19. PRMT6 arginine methylates H3K4me2-Nucleosome at the MIR27A gene promoter
RUNX1:CBFB:SIN3A,(SIN3B):PRMT6:HDAC1:MIR27A gene:H3K4me2-Nucleosome + 4 SAM => 4 SAH + RUNX1:CBFB:SIN3A,(SIN3B):PRMT6:HDAC1:MIR27A gene:H3K4me2,H3R2me2a-Nucleosome
Compartment: nucleoplasm
Catalyst: RUNX1:CBFB:SIN3A,(SIN3B):PRMT6:HDAC1:MIR27A gene:H3K4me2-Nucleosome, histone H3 methyltransferase activity (active unit: PRMT6)
The histone arginine methyltransferase PRMT6 asymmetrically dimethylates histone H3 on arginine residue R2 (R3 when taking into account the initiator methionine), thus creating the H3R2me2a mark on nucleosomes at the MIR27A gene promoter. Histone H3 arginine methylation by PRMT6 interferes with generation of the activating H3K4me3 mark at the MIR27A gene promoter, thus contributing to transcriptional repression (Herglotz et al. 2013).
Where:
  RUNX1:CBFB:SIN3A,(SIN3B):PRMT6:HDAC1:MIR27A gene:H3K4me2,H3R2me2a-Nucleosome = complex of MIR27A gene, Nucleosome with H3K4me2 and H3R2me2a, RUNX1:CBFB:SIN3A(SIN3B):PRMT6:HDAC1
PMID: 22777353

20. MIR27A gene transcription is stimulated by the complex containing RUNX1, PRMT1 and GATA1 and inhibited by the complex of RUNX1, SIN3A and PRMT6
MIR27A gene [nucleoplasm] => miR-27a Nonendonucleolytic RISC [cytosol]
Activated by: H3K4me3-Nucleosome:MIR27A gene:RUNX1,MeR206,MeR210-RUNX1:CBFB:PRMT1:GATA1:ZFPM1:Core MLL complex:EP300:KAT2B [nucleoplasm] (active unit: RUNX1,MeR206,MeR210-RUNX1:CBFB:PRMT1:GATA1:ZFPM1:Core MLL complex:EP300:KAT2B)
Inhibited by: RUNX1:CBFB:SIN3A,(SIN3B):PRMT6:HDAC1:MIR27A gene:H3K4me2,H3R2me2a-Nucleosome [nucleoplasm] (active unit: RUNX1:CBFB:SIN3A(SIN3B):PRMT6:HDAC1)
The RUNX1:CBFB complex binds the promoter of the MIR27A gene, encoding microRNA miR-27a, and stimulates MIR27A transcription. Based on the analogy with the ITGA2B gene transcription, transcription of MIR27A is significantly upregulated by PRMT1-dependent arginine methylation of RUNX1, which interferes with the recruitment of the SIN3A (or, possibly, SIN3B) co-repressor (Zhao et al. 2008). The transcription activator complex at the MIR27A gene promoter includes the RUNX1:CBFB complex, PRMT1, the GATA1:ZFPM1 complex, histone acetyltransferases p300 (EP300) and PCAF (KAT2B), and the WDR5-containing histone methyltransferase MLL complex. The MLL complex produces the activating H3K4me3 mark on nucleosomes associated with the MIR27A gene promoter (Herglotz et al. 2013).
The transcription repressor complex at the MIR27A promoter is formed when SIN3A (or possibly SIN3B) co-repressor binds to the RUNX1:CBFB complex along with histone arginine methyltransferase PRMT6 and histone deacetylase HDAC1. Histone H3 arginine methylation by PRMT6 interferes with methylation of H3K4me2 to generate the activating H3K4me3 mark at the MIR27A gene promoter, thus contributing to transcriptional repression (Herglotz et al. 2013).
MicroRNA miR-27a binds the 3'UTR of RUNX1 mRNA and inhibits RUNX1 mRNA translation without affecting RUNX1 mRNA stability. RUNX1 and MIR27A thus constitute a negative feedback loop that regulates megakaryocytic differentiation and may be involved in erythroid/megakaryocytic lineage determination (Ben-Ami et al. 2009).
Where:
  miR-27a Nonendonucleolytic RISC = complex of TNRC6 (GW182), Argonaute1/3/4: miR-27a, MOV10
  TNRC6 (GW182) = any of TNRC6A, TNRC6B, TNRC6C
  Argonaute1/3/4: miR-27a = complex of Nonendonucleolytic Argonaute, miR-27a (MIR27A)
  Nonendonucleolytic Argonaute = any of AGO1, AGO3, AGO4
PMID: 22777353, 19114653

21. RUNX1:CBFB, SIN3A(SIN3B), PRMT6 and HDAC1 bind the GP1BA promoter
Nucleosome with H3K4me2 + RUNX1:CBFB:SIN3A(SIN3B):PRMT6:HDAC1 + GP1BA gene => RUNX1:CBFB:SIN3A,(SIN3B):PRMT6:HDAC1:GP1BA gene:H3K4me2-Nucleosome
Compartment: nucleoplasm
The transcriptional co-repressor SIN3A (and possibly SIN3B) can bind to the RUNX1:CBFB complex at the promoter of the GP1BA (CD42b) gene, encoding Platelet glycoprotein Ib alpha chain. Binding of SIN3A (and probably SIN3B) to RUNX1 is inhibited by PRMT1-mediated arginine methylation of RUNX1 arginine residues R206 and R210 (Zhao et al. 2008). In addition to SIN3A, the RUNX1-containing transcriptional repressor complex at the GP1BA promoter also includes histone arginine methyltransferase PRMT6 and histone deacetylase HDAC1 (Herglotz et al. 2013). Dimethylation of histone H3 on lysine residue K4 (K5 when taking into account the initiator methionine), known as the H3K4me2 mark, is characteristic of nucleosomes associated with megakaryocyte specific promoters, including the GP1BA gene, prior to the onset of differentiation (Herglotz et al. 2013).
Where:
  RUNX1:CBFB:SIN3A,(SIN3B):PRMT6:HDAC1:GP1BA gene:H3K4me2-Nucleosome = complex of Nucleosome with H3K4me2, RUNX1:CBFB:SIN3A(SIN3B):PRMT6:HDAC1, GP1BA gene
PMID: 22777353, 19509293, 18316480
Leads to: step 22

22. PRMT6 arginine methylates H3K4me2-Nucleosome at the GP1BA gene promoter
4 SAM + RUNX1:CBFB:SIN3A,(SIN3B):PRMT6:HDAC1:GP1BA gene:H3K4me2-Nucleosome => RUNX1:CBFB:SIN3A,(SIN3B):PRMT6:HDAC1:GP1BA gene:H3K4me2,H3R2me2a-Nucleosome + 4 SAH
Compartment: nucleoplasm
Catalyst: RUNX1:CBFB:SIN3A,(SIN3B):PRMT6:HDAC1:GP1BA gene:H3K4me2-Nucleosome, histone H3 methyltransferase activity (active unit: PRMT6)
The histone arginine methyltransferase PRMT6 asymmetrically dimethylates histone H3 on arginine residue R2 (R3 when taking into account the initiator methionine), thus creating the H3R2me2a mark on nucleosomes at the GP1BA gene promoter. Histone H3 arginine methylation by PRMT6 interferes with methylation of H3K4me2 to generate the activating H3K4me3 mark at the GP1BA gene promoter, thus contributing to transcriptional repression (Herglotz et al. 2013).
Where:
  RUNX1:CBFB:SIN3A,(SIN3B):PRMT6:HDAC1:GP1BA gene:H3K4me2,H3R2me2a-Nucleosome = complex of Nucleosome with H3K4me2 and H3R2me2a, RUNX1:CBFB:SIN3A(SIN3B):PRMT6:HDAC1, GP1BA gene
PMID: 22777353

23. GP1BA gene transcription is stimulated by the complex containing RUNX1, PRMT1 and GATA1 and inhibited by the complex of RUNX1, SIN3A and PRMT6
GP1BA gene [nucleoplasm] => GP1BA [plasma membrane]
Activated by: H3K4me3-Nucleosome:GP1BA gene:RUNX1,MeR206,MeR210-RUNX1:CBFB:PRMT1:GATA1:ZFPM1:Core MLL complex:EP300:KAT2B [nucleoplasm] (active unit: RUNX1,MeR206,MeR210-RUNX1:CBFB:PRMT1:GATA1:ZFPM1:Core MLL complex:EP300:KAT2B)
Inhibited by: RUNX1:CBFB:SIN3A,(SIN3B):PRMT6:HDAC1:GP1BA gene:H3K4me2,H3R2me2a-Nucleosome [nucleoplasm] (active unit: RUNX1:CBFB:SIN3A(SIN3B):PRMT6:HDAC1)
The RUNX1:CBFB complex binds the promoter of the GP1BA (CD42b) gene, encoding Platelet glycoprotein Ib alpha chain, and stimulates GP1BA transcription. Based on analogy with the ITGA2B gene transcription, transcription of GP1BA is significantly upregulated by PRMT1-dependent arginine methylation of RUNX1, which interferes with the recruitment of the SIN3A (or, possibly, SIN3B) co-repressor (Zhao et al. 2008). The transcription activator complex at the GP1BA gene promoter includes the RUNX1:CBFB complex, PRMT1, the GATA1:ZFPM1 complex, histone acetyltransferases p300 (EP300) and PCAF (KAT2B), and the WDR5-containing histone methyltransferase MLL complex. The MLL complex produces the activating H3K4me3 mark on nucleosomes associated with the GP1BA gene promoter (Herglotz et al. 2013).
The transcription repressor complex at the GP1BA promoter is formed when the SIN3A (or possibly SIN3B) co-repressor binds to the RUNX1:CBFB complex along with histone arginine methyltransferase PRMT6 and histone deacetylase HDAC1. Histone H3 arginine methylation by PRMT6 interferes with methylation of H3K4me2 to generate the activating H3K4me3 mark at the GP1BA gene promoter, thus contributing to transcriptional repression (Herglotz et al. 2013).
Platelet glycoprotein Ib (GP-Ib) alpha chain, encoded by the GP1BA gene, is expressed at the cell surface membrane of platelets and participates in the formation of platelet plugs (Cauwenberghs et al. 2000, Jilma-Stohlawetz et al. 2003). Gp-Ib protein is first detected on the plasma membrane of maturing megakaryocytes (Debili et al. 1990).
PMID: 22777353, 12588352, 2196092, 11132103

24. RUNX1:CBFB binds the NFE2 gene promoter
NFE2 gene + RUNX1:CBFB => RUNX1:CBFB:NFE2 gene
Compartment: nucleoplasm
The RUNX1:CBFB complex binds RUNX1 response elements in the promoter of the NFE2 gene, encoding Transcription factor NF-E2 45 kDa subunit (Wang et al. 2010).
Where:
  RUNX1:CBFB:NFE2 gene = complex of NFE2 gene, RUNX1:CBFB
PMID: 20339092
Follows, from another pathway: CBFB binds RUNX1
Leads to: step 25

25. NFE2 gene expression is stimulated by RUNX1:CBFB
NFE2 gene => NFE2
Compartment: nucleoplasm
Activated by: RUNX1:CBFB:NFE2 gene (active unit: RUNX1:CBFB)
Binding of the RUNX1:CBFB complex to the promoter of the NFE2 gene stimulates NFE2 transcription. The NFE2 gene encodes the Transcription factor NF-E2 45 kDa subunit. The NF-E2 transcription factor regulates erythroid and megakaryocytic maturation and differentiation and is overexpressed in myeloproliferative neoplasms (Wang et al. 2010).
PMID: 20339092

26. RUNX1:CBFB binds the NR4A3 gene promoter
NR4A3 gene + RUNX1:CBFB => RUNX1:CBFB:NR4A3 gene
Compartment: nucleoplasm
The RUNX1:CBFB complex bind the RUNX1 site in the promoter of the NR4A3 gene (Bluteau et al. 2011).
Where:
  RUNX1:CBFB:NR4A3 gene = complex of NR4A3 gene, RUNX1:CBFB
PMID: 21725049
Follows, from another pathway: CBFB binds RUNX1
Leads to: step 27

27. NR4A3 gene expression is stimulated by RUNX1:CBFB
NR4A3 gene => NR4A3
Compartment: nucleoplasm
Activated by: RUNX1:CBFB:NR4A3 gene (active unit: RUNX1:CBFB)
Binding of the RUNX1:CBFB complex to the NR4A3 gene promoter stimulates NR4A3 gene transcription, leading to reduction in the clonogenic potential of hematopoietic progenitors. RUNX1 mutants associated with familial platelet disorders (FPD) and acute myeloid leukemia (AML) are unable to transactivate the NR4A3 gene (Bluteau et al. 2011).
PMID: 21725049

28. RUNX1:CBFB binds the MYL9 gene promoter
RUNX1:CBFB + MYL9 gene => RUNX1:CBFB:MYL9 gene
Compartment: nucleoplasm
The RUNX1:CBFB complex binds to four RUNX1 response elements in the promoter of the MYL9 gene, encoding Myosin regulatory light polypeptide 9, which functions as the regulatory subunit of the myosin complex (Jalagadugula et al. 2010).
Where:
  RUNX1:CBFB:MYL9 gene = complex of RUNX1:CBFB, MYL9 gene
PMID: 20876458
Follows, from another pathway: CBFB binds RUNX1
Leads to: step 29

29. MYL9 gene transcription is stimulated by RUNX1:CBFB
MYL9 gene [nucleoplasm] => MYL9 [cytosol]
Activated by: RUNX1:CBFB:MYL9 gene [nucleoplasm] (active unit: RUNX1:CBFB)
Binding of the RUNX1:CBFB complex to the promoter of the MYL9 gene stimulates MYL9 transcription. All four RUNX1 response elements in the MYL9 promoter contribute to transactivation of the MYL9 gene. The MYL9 gene encodes Myosin regulatory light polypeptide, which functions as a regulatory subunit of the myosin complex. Myosin plays an important role in platelet activation and thrombopoiesis. RUNX1 haploinsuficiency is associated with decreased MYL9 expression and myosin light chain phosphorylation, which likely contributes to thrombocytopenia and platelet dysfunction (Jalagadugula et al. 2010).
PMID: 20876458

30. RUNX1:CBFB binds the PRKCQ gene promoter
PRKCQ gene + RUNX1:CBFB => RUNX1:CBFB:PRKCQ gene
Compartment: nucleoplasm
The RUNX1:CBFB complex binds the promoter of the PRKCQ gene, encoding Protein kinase C theta type (Jalagadugula et al. 2011).
Where:
  RUNX1:CBFB:PRKCQ gene = complex of PRKCQ gene, RUNX1:CBFB
PMID: 21252065
Follows, from another pathway: CBFB binds RUNX1
Leads to: step 31

31. PRKCQ gene expression is stimulated by RUNX1:CBFB
PRKCQ gene [nucleoplasm] => PRKCQ [cytosol]
Activated by: RUNX1:CBFB:PRKCQ gene [nucleoplasm] (active unit: RUNX1:CBFB)
Binding of the RUNX1:CBFB complex to the promoter of the PRKCQ gene, encoding Protein kinase C theta type, stimulates PRKCQ transcription. RUNX1 mutants associated with inherited thrombocytopenia are unable to transactivate the PRKCQ gene. PRKCQ is important for the functioning of megakaryocytes and platelets, but is not megakaryocyte specific (Jalagadugula et al. 2011).
PMID: 21252065

32. RUNX1:CBFB binds the PF4 gene promoter
PF4 gene + RUNX1:CBFB => RUNX1:CBFB:PF4 gene
Compartment: nucleoplasm
The RUNX1:CBFB complex binds to two RUNX1 response elements in the promoter of the PF4 gene, encoding Platelet factor 4 (Aneja et al. 2011).
Where:
  RUNX1:CBFB:PF4 gene = complex of PF4 gene, RUNX1:CBFB
PMID: 21129147
Follows, from another pathway: CBFB binds RUNX1
Leads to: step 33

33. PF4 gene transcription is stimulated by RUNX1:CBFB
PF4 gene [nucleoplasm] => PF4 [platelet alpha granule lumen]
Activated by: RUNX1:CBFB:PF4 gene [nucleoplasm] (active unit: RUNX1:CBFB)
Binding of the RUNX1:CBFB complex to the promoter of the PF4 gene stimulates transcription of PF4. The PF4 gene encodes Platelet factor 4, a protein stored in platelet alpha granules. Deficiency of alpha granule proteins, including PF4, is the cause of gray platelet syndrome. PF4 deficiency can be caused by RUNX1 haploinsuficiency (Aneja et al. 2011).
Where:
  PF4 = any of PF4(32-101), PF4(48-101)
PMID: 21129147

Genes (65): AGO1, AGO3, AGO4, ASH2L, CBFB, DPY30, EP300, GATA1, GP1BA, H2AB1, H2AC14, H2AC18, H2AC20, H2AC4, H2AC6, H2AC7, H2AJ, H2AX, H2AZ2, H2BC1, H2BC11, H2BC12, H2BC12L, H2BC13, H2BC14, H2BC15, H2BC17, H2BC21, H2BC26, H2BC3, H2BC4, H2BC5, H2BC9, H3-3A, H3C1, H3C15, H4C1, HDAC1, ITGA2B, KAT2B, KMT2A, KMT2B, KMT2C, KMT2D, MIR27A, MOV10, MYL9, NFE2, NR4A3, PF4, PRKCQ, PRMT1, PRMT6, RBBP5, RUNX1, SETD1A, SETD1B, SIN3A, SIN3B, THBS1, TNRC6A, TNRC6B, TNRC6C, WDR5, ZFPM1

Name of the pathway: RUNX1 regulates genes involved in megakaryocyte differentiation and platelet function
Reactome R-HSA-8936459; GO: regulation of megakaryocyte differentiation (GO:0045652)

Parent pathway: Transcriptional regulation by RUNX1

In human hematopoietic progenitors, RUNX1 and its partner CBFB are up-regulated at the onset of megakaryocytic differentiation and down-regulated at the onset of erythroid differentiation. The complex of RUNX1 and CBFB cooperates with the transcription factor GATA1 in the transactivation of megakaryocyte-specific genes. In addition, RUNX1 and GATA1 physically interact (Elagib et al. 2003), and this interaction involves the zinc finger domain of GATA1 (Xu et al. 2006). Other components of the RUNX1:CBFB activating complex at megakaryocytic promoters are GATA1 heterodimerization partner, ZFPM1 (FOG1), histone acetyltransferases EP300 (p300) and KAT2B (PCAF), the WDR5-containing histone methyltransferase MLL complex and the arginine methyltransferase PRMT1 (Herglotz et al. 2013). In the absence of PRMT1, the transcriptional repressor complex can form at megakaryocytic promoters, as RUNX1 that is not arginine methylated can bind to SIN3A/SIN3B co-repressors (Zhao et al. 2008). Besides SIN3A/SIN3B, the RUNX1:CBFB repressor complex at megakaryocytic promoters also includes histone deacetylase HDAC1 and histone arginine methyltransferase PRMT6 (Herglotz et al. 2013).
Megakaryocytic promoters regulated by the described RUNX1:CBFB activating and repressing complexes include ITGA2B, GP1BA, THBS1 and MIR27A (Herglotz et al. 2013). ITGA2B is only expressed in maturing megakaryocytes and platelets and is involved in platelet aggregation (Block and Poncz 1995). GP1BA is expressed at the cell surface membrane of maturing megakaryocytes and platelets and participates in formation of platelet plugs (Cauwenberghs et al. 2000, Jilma-Stohlawetz et al. 2003, Debili et al. 1990). THBS1 homotrimers contribute to stabilization of the platelet aggregate (Bonnefoy and Hoylaerts 2008). MIR27A is a negative regulator of RUNX1 mRNA translation and may be involved in erythroid/megakaryocytic lineage determination (Ben-Ami et al. 2009).
The RUNX1:CBFB complex stimulates transcription of the PF4 gene, encoding a component of platelet alpha granules (Aneja et al. 2011), the NR4A3 gene, associated with the familial platelet disorder (FPD) (Bluteau et al. 2011), the PRKCQ gene, associated with inherited thrombocytopenia (Jalagadugula et al. 2011), the MYL9 gene, involved in thrombopoiesis (Jalagadugula et al. 2010), and the NFE2 gene, a regulator of erythroid and megakaryocytic maturation and differentiation (Wang et al. 2010).
PMID: 20339092, 22777353, 16628190, 18855616, 18316480, 20876458, 12588352, 21725049, 7787779, 2196092, 11132103, 12576332, 19114653, 21129147, 21252065